Automatic matches of the figure's words to Homo sapiens gene names (unchecked): ELF4, RPS6, ELF3, EBP, TRAF2, GAN, HSPH1, OS9

Caption: Enrichment of eIF4/p70S6K and unfolded protein response pathways in the KO cells. Canonical pathway analysis revealed the (A), regulation of eIF4 and p70S6K signaling pathway and (B), the UPR pathway among the topmost canonical pathways enriched upon mdig knockout. Nodes represent molecules in a pathway, whereas the biological relationship between nodes is represented by a line (edge). Edges are supported by at least one reference in the Ingenuity Knowledge Base. The intensity of color in a node indicates the degree of up (red) or down (green) regulation.
Paper: Depletion of Mdig Changes Proteomic Profiling in Triple Negative Breast Cancer Cells. Chitra Thakur, et al. Biomedicines. 2022 Aug;10(8):2021. PMC9405604, F4
Pathway figure: Depletion of Mdig Changes Proteomic Profiling in Triple Negative Breast Cancer Cells
